Reaction: decanoyl-CoA (MNXM1092836) + FAD (MNXM1364149) = (2E)-decenoyl-CoA (MNXM1104631) + FADH2 (MNXM1105762) + 2 H(+) (MNXM1)
Mass and charge balanced.

The same reaction in each source database:
- BiGG: Trans-Dec-2-enoyl-CoA + Flavin adenine dinucleotide reduced = Decanoyl-CoA (n-C10:0CoA) + Flavin adenine dinucleotide oxidized
- BiGG: Flavin adenine dinucleotide reduced + Trans-Dec-2-enoyl-CoA = Flavin adenine dinucleotide oxidized + Decanoyl-CoA (n-C10:0CoA)
- KEGG: Decanoyl-CoA + FAD <=> trans-Dec-2-enoyl-CoA + FADH2
- Rhea: decanoyl-CoA + FAD + H(+) = (2E)-decenoyl-CoA + FADH2
- SABIO-RK: FAD + Decanoyl-CoA = FADH2 + trans-Dec-2-enoyl-CoA
- ModelSEED: FAD + Decanoyl-CoA = FADH2 + (2E)-Decenoyl-CoA
- VMH: Flavin adenine dinucleotide oxidized + Decanoyl-CoA (n-C10:0CoA) => Flavin adenine dinucleotide reduced + trans-Dec-2-enoyl-CoA

Names: Decanoyl-CoA:(acceptor) 2,3-oxidoreductase; Acyl-CoA dehydrogenase (decanoyl-CoA); Acyl-CoA dehydrogenase (10:0); decanoyl-CoA:electron-transfer flavoprotein 2,3-oxidoreductase; R04754; R_Decanoyl_CoA_acceptor__2_3_oxidoreductase; acyl-CoA dehydrogenase (decanoyl-CoA); acyl-coa dehydrogenase (c10:0); R_Decanoyl_CoA__acceptor__2_3_oxidoreductase; R_R04754_x; acyl-CoA oxidase; medium-chain acyl-CoA dehydrogenase; long-chain-acyl-CoA dehydrogenase
EC numbers: 1.3.3.6 (acyl-CoA oxidase); 1.3.8.7 (medium-chain acyl-CoA dehydrogenase); 1.3.8.8 (long-chain-acyl-CoA dehydrogenase); 1.3.99.-; 1.3.99.13 (Transferred entry: 1.3.8.8); 1.3.99.3 (Transferred entry: 1.3.8.7, 1.3.8.8 and 1.3.8.9)
Source identifiers: BiGG ACOA100OR, BiGG ACOAD4f, BiGG ACOADH100_m, KEGG R04754, Rhea 28354, SABIO-RK 4410, ModelSEED rxn03253, ModelSEED rxn31451, VMH ACOAD4f, VMH HMR_3142
MetaNetX MNXR192174
